Organism: Pseudomonas aeruginosa PAO1
Location: Cytoplasmic Membrane
General function: protein secretion by the type VI secretion system, protein secretion by the type VI secretion system

Protein: IcmF2 (icmF2, PA1669)